Reaction: 23 Excited beta-carotene (MNXM1092597) [side 1] + 2 Zeaxanthin (excited) (MNXM1094436) [side 1] = 23 all-trans-beta-carotene (MNXM1108250) [side 1] + 2 all-trans-zeaxanthin (MNXM1364630) [side 1] + 25 Photon (451 to 526 nm, blue/green) (MNXM145818) [side 2]
Not balanced or not checked. Transport between compartments.
Compounds:
- Excited beta-carotene (MNXM1092597; biggM:bcaro_exc)
- Zeaxanthin (excited) (MNXM1094436; biggM:zeax_exc)
- all-trans-beta-carotene (MNXM1108250; chebi:17579), C40H56, charge 0, SMILES CC1=C(/C=C/C(C)=C/C=C/C(C)=C/C=C/C=C(C)/C=C/C=C(C)/C=C/C2=C(C)CCCC2(C)C)C(C)(C)CCC1
- all-trans-zeaxanthin (MNXM1364630; chebi:27547), C40H56O2, charge 0, SMILES CC1=C(/C=C/C(C)=C/C=C/C(C)=C/C=C/C=C(C)/C=C/C=C(C)/C=C/C2=C(C)C[C@@H](O)CC2(C)C)C(C)(C)C[C@H](O)C1
- Photon (451 to 526 nm, blue/green) (MNXM145818; biggM:photon490)

The same reaction in each source database:
- BiGG: 0.92 Excited beta-carotene [cytosol] + 0.08 Zeaxanthin (excited) [cytosol] = 0.92 Beta-Carotene [cytosol] + 0.08 Zeaxanthin [cytosol] + Photon (451 to 526 nm, blue/green) [extracellular]

Names: Photon absorption (480-500nm)

Source identifiers: BiGG PHOA490um
MetaNetX MNXR160689
